Reaction: Propenoyl-CoA <=> 3-Hydroxypropanoate
KEGG reaction R13455

## Equation
Propenoyl-CoA <=> 3-Hydroxypropanoate

## Compounds
  Propenoyl-CoA (C00894, C24H38N7O17P3S)
  3-Hydroxypropanoate (C01013, C3H6O3)

## Pathways
  Sulfur metabolism (map00920)
  Metabolic pathways (map01100)
  Microbial metabolism in diverse environments (map01120)

## Modules
  Dimethylsulfoniopropionate (DMSP) degradation, cleavage pathway, DMSP => acrylate => acetyl-CoA (M00992)

## Orthologs
  CoA hydratase (acuK, K28071)

## Comment
  unclear reaction
  CoA hydratase

## References
  He X-Y et al. SAR92 clade bacteria are potentially important DMSP degraders and sources of  climate-active gases in marine environments. mBio 14:e0146723 (2023) PMID:37948335
